2-Methyl-6-phytylquinol (cpd14613) in ModelSEED biochemistry

formula C27H46O2, charge 0, mass 402.0; SMILES C/C(=C\Cc1cc(O)cc(C)c1O)CCC[C@H](C)CCC[C@H](C)CCCC(C)C; InChIKey GTWCNYRFOZKWTL-UOFXASEASA-N

Synonyms: (R,R)-2-methyl-6-phytylquinol; 2-Methyl-6-phytyl-1,4-benzoquinol; 2-Methyl-6-phytyl-1,4-hydroquinone; 2-Methyl-6-phytylbenzene-1,4-diol; 2-methyl-6-[(2E,7R,11R)-3,7,11,15-tetramethylhexadec-2-en-1-yl]benzene-1,4-diol; 2-methyl-6-phytyl-1,4-benzene-1,4-diol; 2-methyl-6-phytyl-1,4-benzoquinol; 6-phytyltoluquinol

KEGG C15882; MetaCyc MPBQ; ChEBI 75920; BiGG 2m6phol

Formed in:
- H+ + Homogentisate + Phytyl diphosphate => CO2 + PPi + 2-Methyl-6-phytylquinol (rxn07331, EC 2.5.1.-, 2.5.1.115)
- NADPH + delta-Tocopherol <=> NADP + H+ + 2-Methyl-6-phytylquinol (rxn36844, EC 1.6.5.2)
- NADH + delta-Tocopherol <=> NAD + H+ + 2-Methyl-6-phytylquinol (rxn36845, EC 1.6.5.2)
- S-Dihydroorotate + delta-Tocopherol <=> 2 H+ + Orotate + 2-Methyl-6-phytylquinol (rxn38872, EC 1.3.5.2)
Consumed in:
- S-Adenosyl-L-methionine + 2-Methyl-6-phytylquinol => S-Adenosyl-homocysteine + H+ + 2,3-Dimethyl-5-phytylquinol (rxn07332, EC 2.1.1.-, 2.1.1.295)
- 2-Methyl-6-phytylquinol => delta-Tocopherol (rxn07334)
- Pyruvate + 2 H+ + 2-Methyl-6-phytylquinol => L-Lactate + delta-Tocopherol (rxn38895)
- S-Adenosyl-L-methionine + 2-Methyl-6-phytylquinol => S-Adenosyl-homocysteine + H+ (rxn41701)